# tumor protein p53-inducible nuclear protein 1
KEGG ortholog K15310
Symbol: TP53INP1

## Functional classification
- KEGG Orthology (KO) > Not Included in Pathway or Brite > Unclassified: signaling and cellular processes > Signaling proteins

## Genes in model organisms
- Homo sapiens (human): TP53INP1
- Mus musculus (house mouse): Trp53inp1
- Rattus norvegicus (rat): Tp53inp1
- Danio rerio (zebrafish): tp53inp1

## References
- Tomasini R et al. P53-dependent expression of the stress-induced protein (SIP). Eur J Cell Biol 81:294-301 (2002) doi:10.1078/0171-9335-00248
- Tomasini R et al. TP53INP1 is a novel p73 target gene that induces cell cycle arrest and cell death by modulating p73 transcriptional activity. Oncogene 24:8093-104 (2005) doi:10.1038/sj.onc.1208951
